MNXR162381: Photosystem II (PQH2)

Reaction: PMF (MNXM01) [side 1] + Semiplastoquinone radical loosely bound to the Photosystem II (MNXM1094031) [side 2] + Internal bound semiquinone radical of the Photosystem II (MNXM1094086) [side 2] = PMF (MNXM01) [side 2] + Internal bound plastoquinone of the Photosystem II (MNXM1094085) [side 2] + Plastoquinol (MNXM145595) [side 2]
Not balanced or not checked. Transport between compartments.

The same reaction in each source database:
- BiGG PSIIc (Photosystem II (PQH2)): Plastoquinol [u] + Internal bound plastoquinone of the Photosystem II [u] = H+ [cytosol] + Semiplastoquinone radical loosely bound to the Photosystem II [u] + Internal bound semiquinone radical of the Photosystem II [u]
